Diabetes Mellitus and Blood-Brain Barrier Dysfunction: An Overview
Diabetes Mellitus and Blood-Brain Barrier Dysfunction: An Overview. Shikha Prasad, et al. J Pharmacovigil. 2014 Jun;2(2):125. PMC4306190, F3

Glucose metabolism and energy production starts with glycolysis where glucose undergoes a series of metabolic steps to produce pyruvate. Pyruvate can either enter Kreb’s cycle for further metabolism processing and energy production via aerobic pathways or get converted to lactate (ending its metabolic transformation). The intermediates formed during glycolysis can enter into different pathways of metabolism such as Pentose phosphate pathway (PPP), Hexosamine biosynthetic pathway (HBP), Protein kinase C pathway and advanced glycation end-product pathway (AGE). Glucose itself can also enter polyol pathway instead of glycolysis to form fructose. Altered glycaemia can hamper/affect any of these other pathways of glucose metabolism, leading to oxidative stress and potential cell damage.

Automatic matches of the figure's words to Homo sapiens gene names (unchecked): PRKCB, PRKCA, PRKCE, PRKCG, GFPT1, PRKCD, PRKCQ, PRKCZ, PRKCH, GAPDH, PRKCI, PRKD3
